MNXR204561: reaction in the MetaNetX namespace

Reaction: gemcitabine (MNXM18032) [side 1] = gemcitabine (MNXM18032) [side 2]
Mass and charge balanced. Transport between compartments.
Compounds:
- gemcitabine (MNXM18032; chebi:175901), C9H11F2N3O4, charge 0, SMILES NC1=NC(=O)N([C@@H]2O[C@H](CO)[C@@H](O)C2(F)F)C=C1

The same reaction in each source database:
- VMH DFDCYTDtex: Gemcitabine [extracellular] => Gemcitabine [periplasm]
